Pathway figure: LRRK2, GBA and their interaction in the regulation of autophagy: implications on therapeutics in Parkinson's disease
Paper: LRRK2, GBA and their interaction in the regulation of autophagy: implications on therapeutics in Parkinson's disease. Shirley Yin-Yu Pang, et al. Transl Neurodegener. 2022;11:5. PMC8805403, F1
Automatic matches of the figure's words to Homo sapiens gene names (unchecked): MAP2K7, MAP2K1, MAP2K2, EPHB2, MAPK1, MAPK3, LRRK2, PRKAA1, PRKAA2, PRKAB1, PRKAB2, PRKAG1, PRKAG2, PRKAG3

Caption: Defects in autophagy associated with LRRK2 mutations. a Mutant LRRK2 induces autophagosome formation by activating the MEK/ERK pathway and the Ca2+-dependent AMPK pathway. b Fusion of autophagosome with lysosome is blocked, exacerbating autophagosome accumulation. c Mutant LRRK2 binds to LAMP2A and prevents its multimerization to form the translocation complex required for transport of CMA substrates into lysosome for degradation. d Mutant LRRK2 promotes binding of α-syn onto lysosomal membranes where they form oligomers. e Impaired protein trafficking from endosome to trans-Golgi network due to retromer dysfunction leads to hydrolase deficiencies in lysosome
